One subsystem of Chang2011_MetabolicNetworkReconstruction_ChlamydomonasReinhardtii (BioModels MODEL1106200000), a genome-scale metabolic model of Chlamydomonas reinhardtii: 26 reactions and 17 genes.

1. chitobiosyldiphosphodolichol beta-mannosyltransferase
   PP-Dol(-a1)GlcNAc(4-b1)GlcNAc + GDP-D-mannose -> PP-Dol(-a1)GlcNAc(4-b1)GlcNAc(4-b1)Man + GDP + H+  (cytosol)
   Genes: CRv4_Au5.s12.g3402.t1

2. alpha-1,3-mannosyltransferase (doldpglcnacglcnacmanman)
   PP-Dol(-a1)GlcNAc(4-b1)GlcNAc(4-b1)Man + GDP-D-mannose -> PP-Dol(-a1)GlcNAc(4-b1)GlcNAc(4-b1)Man(3-a1)Man + GDP + H+  (cytosol)
   Genes: CRv4_Au5.s14.g5384.t1

3. alpha-1,6-mannosyltransferase (doldpglcnacglcnacman(man)man)
   PP-Dol(-a1)GlcNAc(4-b1)GlcNAc(4-b1)Man(3-a1)Man + GDP-D-mannose -> PP-Dol(-a1)GlcNAc(4-b1)GlcNAc(4-b1)Man[(6-a1)Man](3-a1)Man + GDP + H+  (cytosol)
   Genes: CRv4_Au5.s14.g5384.t1

4. alpha-1,2-mannosyltransferase (doldpglcnacglcnacman(man)manman)
   PP-Dol(-a1)GlcNAc(4-b1)GlcNAc(4-b1)Man[(6-a1)Man](3-a1)Man + GDP-D-mannose -> PP-Dol(-a1)GlcNAc(4-b1)GlcNAc(4-b1)Man[(6-a1)Man](3-a1)Man(2-a1)Man + GDP + H+  (cytosol)
   Genes: CRv4_Au5.s14.g5384.t1

5. alpha-1,2-mannosyltransferase (doldpglcnacglcnacman(man)manmanman)
   PP-Dol(-a1)GlcNAc(4-b1)GlcNAc(4-b1)Man[(6-a1)Man](3-a1)Man(2-a1)Man + GDP-D-mannose -> PP-Dol(-a1)GlcNAc(4-b1)GlcNAc(4-b1)Man[(6-a1)Man](3-a1)Man(2-a1)Man(2-a1)Man + GDP + H+  (cytosol)
   Genes: CRv4_Au5.s14.g5384.t1

6. dolichyl-phosphate-mannose-glycolipid alpha-mannosyltransferase (doldpglcnacglcnacman(manman)manmanman)
   PP-Dol(-a1)GlcNAc(4-b1)GlcNAc(4-b1)Man[(6-a1)Man](3-a1)Man(2-a1)Man(2-a1)Man + Dolichyl phosphate D-mannose -> PP-Dol(-a1)GlcNAc(4-b1)GlcNAc(4-b1)Man[(6-a1)Man(3-a1)Man](3-a1)Man(2-a1)Man(2-a1)Man + Dolichol phosphate + H+  (cytosol)

7. alpha-1,2-mannosyltransferase (doldpglcnacglcnacman(manmanman)manmanman)
   PP-Dol(-a1)GlcNAc(4-b1)GlcNAc(4-b1)Man[(6-a1)Man(3-a1)Man](3-a1)Man(2-a1)Man(2-a1)Man + Dolichyl phosphate D-mannose -> PP-Dol(-a1)GlcNAc(4-b1)GlcNAc(4-b1)Man[(6-a1)Man(3-a1)Man(2-a1)Man](3-a1)Man(2-a1)Man(2-a1)Man + Dolichol phosphate + H+  (cytosol)
   Genes: CRv4_Au5.s14.g5384.t1

8. dolichyl-phosphate-mannose-glycolipid alpha-mannosyltransferase (doldpglcnacglcnacman(man(man)manman)manmanman)
   PP-Dol(-a1)GlcNAc(4-b1)GlcNAc(4-b1)Man[(6-a1)Man(3-a1)Man(2-a1)Man](3-a1)Man(2-a1)Man(2-a1)Man + Dolichyl phosphate D-mannose -> PP-Dol(-a1)GlcNAc(4-b1)GlcNAc(4-b1)Man[(6-a1)Man[(6-a1)Man](3-a1)Man(2-a1)Man](3-a1)Man(2-a1)Man(2-a1)Man + Dolichol phosphate + H+  (cytosol)

9. alpha-1,2-mannosyltransferase (doldpglcnacglcnacman(man(manman)manman)manmanman)
   PP-Dol(-a1)GlcNAc(4-b1)GlcNAc(4-b1)Man[(6-a1)Man[(6-a1)Man](3-a1)Man(2-a1)Man](3-a1)Man(2-a1)Man(2-a1)Man + Dolichyl phosphate D-mannose -> PP-Dol(-a1)GlcNAc(4-b1)GlcNAc(4-b1)Man[(6-a1)Man[(6-a1)Man(2-a1)Man](3-a1)Man(2-a1)Man](3-a1)Man(2-a1)Man(2-a1)Man + Dolichol phosphate + H+  (cytosol)
   Genes: CRv4_Au5.s14.g5384.t1

10. alpha-1,3-glucosyltransferase (doldpglcnacglcnacman(man(manman)manman)manmanmanglc)
   PP-Dol(-a1)GlcNAc(4-b1)GlcNAc(4-b1)Man[(6-a1)Man[(6-a1)Man(2-a1)Man](3-a1)Man(2-a1)Man](3-a1)Man(2-a1)Man(2-a1)Man + Dolichyl beta-D-glucosyl phosphate -> PP-Dol(-a1)GlcNAc(4-b1)GlcNAc(4-b1)Man[(6-a1)Man[(6-a1)Man(2-a1)Man](3-a1)Man(2-a1)Man](3-a1)Man(2-a1)Man(2-a1)Man(3-a1)Glc + Dolichol phosphate + H+  (cytosol)

11. alpha-1,3-glucosyltransferase (doldpglcnacglcnacman(man(manman)manman)manmanmanglcglc)
   PP-Dol(-a1)GlcNAc(4-b1)GlcNAc(4-b1)Man[(6-a1)Man[(6-a1)Man(2-a1)Man](3-a1)Man(2-a1)Man](3-a1)Man(2-a1)Man(2-a1)Man(3-a1)Glc + Dolichyl beta-D-glucosyl phosphate -> PP-Dol(-a1)GlcNAc(4-b1)GlcNAc(4-b1)Man[(6-a1)Man[(6-a1)Man(2-a1)Man](3-a1)Man(2-a1)Man](3-a1)Man(2-a1)Man(2-a1)Man(3-a1)Glc(3-a1)Glc + Dolichol phosphate + H+  (cytosol)

12. alpha-1,2-glucosyltransferase (doldpglcnacglcnacman(man(manman)manman)manmanmanglcglcglc)
   PP-Dol(-a1)GlcNAc(4-b1)GlcNAc(4-b1)Man[(6-a1)Man[(6-a1)Man(2-a1)Man](3-a1)Man(2-a1)Man](3-a1)Man(2-a1)Man(2-a1)Man(3-a1)Glc(3-a1)Glc + Dolichyl beta-D-glucosyl phosphate -> PP-Dol(-a1)GlcNAc(4-b1)GlcNAc(4-b1)Man[(6-a1)Man[(6-a1)Man(2-a1)Man](3-a1)Man(2-a1)Man](3-a1)Man(2-a1)Man(2-a1)Man(3-a1)Glc(3-a1)Glc(2-a1)Glc + Dolichol phosphate + H+  (cytosol)

13. dolichyl-diphosphooligosaccharide-protein glycotransferase
   protein-linked asparagine residue (N-glycosylation site) + PP-Dol(-a1)GlcNAc(4-b1)GlcNAc(4-b1)Man[(6-a1)Man[(6-a1)Man(2-a1)Man](3-a1)Man(2-a1)Man](3-a1)Man(2-a1)Man(2-a1)Man(3-a1)Glc(3-a1)Glc(2-a1)Glc -> Asn(-b1)GlcNAc(4-b1)GlcNAc(4-b1)Man[(6-a1)Man[(6-a1)Man(2-a1)Man](3-a1)Man(2-a1)Man](3-a1)Man(2-a1)Man(2-a1)Man(3-a1)Glc(3-a1)Glc(2-a1)Glc + Dolichyl diphosphate + 3 H+  (cytosol)
   Genes: (CRv4_Au5.s12.g3532.t1 and CRv4_Au5.s8.g14831.t1 and CRv4_Au5.s14.g5343.t1 and CRv4_Au5.s2.g9234.t1) or (CRv4_Au5.s12.g3532.t1 and CRv4_Au5.s8.g14831.t1 and CRv4_Au5.s14.g5343.t1 and CRv4_Au5.s7.g14042.t1)

14. mannosyl-oligosaccharide glucosidase (asnglcnacglcnacman(man(manman)manman)manmanmanglcglc) (glc-A)
   Asn(-b1)GlcNAc(4-b1)GlcNAc(4-b1)Man[(6-a1)Man[(6-a1)Man(2-a1)Man](3-a1)Man(2-a1)Man](3-a1)Man(2-a1)Man(2-a1)Man(3-a1)Glc(3-a1)Glc(2-a1)Glc + H2O -> Asn(-b1)GlcNAc(4-b1)GlcNAc(4-b1)Man[(6-a1)Man[(6-a1)Man(2-a1)Man](3-a1)Man(2-a1)Man](3-a1)Man(2-a1)Man(2-a1)Man(3-a1)Glc(3-a1)Glc + alpha-D-glucose  (cytosol)
   Genes: CRv4_Au5.s13.g4660.t1

15. glucan 1,3-alpha-glucosidase (asnglcnacglcnacman(man(manman)manman)manmanmanglc) (glc-A)
   Asn(-b1)GlcNAc(4-b1)GlcNAc(4-b1)Man[(6-a1)Man[(6-a1)Man(2-a1)Man](3-a1)Man(2-a1)Man](3-a1)Man(2-a1)Man(2-a1)Man(3-a1)Glc(3-a1)Glc + H2O -> Asn(-b1)GlcNAc(4-b1)GlcNAc(4-b1)Man[(6-a1)Man[(6-a1)Man(2-a1)Man](3-a1)Man(2-a1)Man](3-a1)Man(2-a1)Man(2-a1)Man(3-a1)Glc + alpha-D-glucose  (cytosol)
   Genes: CRv4_Au5.s3.g10955.t1

16. glucan 1,3-alpha-glucosidase (asnglcnacglcnacman(man(manman)manman)manmanman) (glc-A)
   Asn(-b1)GlcNAc(4-b1)GlcNAc(4-b1)Man[(6-a1)Man[(6-a1)Man(2-a1)Man](3-a1)Man(2-a1)Man](3-a1)Man(2-a1)Man(2-a1)Man(3-a1)Glc + H2O -> Asn(-b1)GlcNAc(4-b1)GlcNAc(4-b1)Man[(6-a1)Man[(6-a1)Man(2-a1)Man](3-a1)Man(2-a1)Man](3-a1)Man(2-a1)Man(2-a1)Man + alpha-D-glucose  (cytosol)
   Genes: CRv4_Au5.s3.g10955.t1

17. mannosyl-oligosaccharide 1,2-alpha-mannosidase (asnglcnacglcnacman(man(man)man)man)
   Asn(-b1)GlcNAc(4-b1)GlcNAc(4-b1)Man[(6-a1)Man[(6-a1)Man(2-a1)Man](3-a1)Man(2-a1)Man](3-a1)Man(2-a1)Man(2-a1)Man + 4 H2O -> Asn(-b1)GlcNAc(4-b1)GlcNAc(4-b1)Man[(6-a1)Man[(6-a1)Man](3-a1)Man](3-a1)Man + 4 D-Mannose  (cytosol)
   Genes: CRv4_Au5.s7.g14169.t1

18. mannosyl-oligosaccharide 1,3-1,6-alpha-mannosidase (asnglcnacglcnacman(man)man)
   Asn(-b1)GlcNAc(4-b1)GlcNAc(4-b1)Man[(6-a1)Man[(6-a1)Man](3-a1)Man](3-a1)Man + 2 H2O -> Asn(-b1)GlcNAc(4-b1)GlcNAc(4-b1)Man[(6-a1)Man](3-a1)Man + 2 D-Mannose  (cytosol)
   Genes: CRv4_Au5.s10.g404.t1

19. glucan 1,3-alpha-glucosidase (asnglcnacglcnacman(man(manman)manman)manmanman) (glc-B)
   Asn(-b1)GlcNAc(4-b1)GlcNAc(4-b1)Man[(6-a1)Man[(6-a1)Man(2-a1)Man](3-a1)Man(2-a1)Man](3-a1)Man(2-a1)Man(2-a1)Man(3-a1)Glc + H2O -> Asn(-b1)GlcNAc(4-b1)GlcNAc(4-b1)Man[(6-a1)Man[(6-a1)Man(2-a1)Man](3-a1)Man(2-a1)Man](3-a1)Man(2-a1)Man(2-a1)Man + beta-D-glucose  (cytosol)
   Genes: CRv4_Au5.s3.g10955.t1

20. glucan 1,3-alpha-glucosidase (asnglcnacglcnacman(man(manman)manman)manmanmanglc) (glc-B)
   Asn(-b1)GlcNAc(4-b1)GlcNAc(4-b1)Man[(6-a1)Man[(6-a1)Man(2-a1)Man](3-a1)Man(2-a1)Man](3-a1)Man(2-a1)Man(2-a1)Man(3-a1)Glc(3-a1)Glc + H2O -> Asn(-b1)GlcNAc(4-b1)GlcNAc(4-b1)Man[(6-a1)Man[(6-a1)Man(2-a1)Man](3-a1)Man(2-a1)Man](3-a1)Man(2-a1)Man(2-a1)Man(3-a1)Glc + beta-D-glucose  (cytosol)
   Genes: CRv4_Au5.s3.g10955.t1

21. mannosyl-oligosaccharide glucosidase (asnglcnacglcnacman(man(manman)manman)manmanmanglcglc) (glc-B)
   Asn(-b1)GlcNAc(4-b1)GlcNAc(4-b1)Man[(6-a1)Man[(6-a1)Man(2-a1)Man](3-a1)Man(2-a1)Man](3-a1)Man(2-a1)Man(2-a1)Man(3-a1)Glc(3-a1)Glc(2-a1)Glc + H2O -> Asn(-b1)GlcNAc(4-b1)GlcNAc(4-b1)Man[(6-a1)Man[(6-a1)Man(2-a1)Man](3-a1)Man(2-a1)Man](3-a1)Man(2-a1)Man(2-a1)Man(3-a1)Glc(3-a1)Glc + beta-D-glucose  (cytosol)
   Genes: CRv4_Au5.s13.g4660.t1

22. dolichyl-diphosphate phosphohydrolase, EC 3.6.1.43
   Dolichyl diphosphate + H2O -> Dolichol phosphate + H+ + Phosphate  (cytosol)
   Genes: CRv4_Au5.s6.g13302.t1

23. dolichyl-phosphate beta-D-mannosyltransferase
   Dolichol phosphate + GDP-D-mannose -> Dolichyl phosphate D-mannose + GDP  (cytosol)
   Genes: CRv4_Au5.s3.g10178.t1

24. UDP-GlcNAc:dolichyl-phosphate N-acetylglucosaminephosphotransferase
   Dolichol phosphate + 2 H+ + UDP-N-acetyl-D-glucosamine -> PP-Dol(-a1)GlcNAc + UMP  (cytosol)
   Genes: CRv4_Au5.s16.g6321.t1

25. UDP-GlcNAc:dolichyl-pyrophosphoryl-GlcNAc GlcNAc transferase
   PP-Dol(-a1)GlcNAc + UDP-N-acetyl-D-glucosamine -> PP-Dol(-a1)GlcNAc(4-b1)GlcNAc + H+ + UDP  (cytosol)
   Genes: CRv4_Au5.s13.g4777.t1 or CRv4_Au5.s16.g6452.t1

26. dolichyl-phosphate beta-glucosyltransferase, EC 2.4.1.117
   Dolichol phosphate + UDP-glucose -> Dolichyl beta-D-glucosyl phosphate + UDP  (cytosol)
   Genes: CRv4_Au5.s16.g6119.t1

Subsystem: N-Glycan biosynthesis